Ortholog: fanconi anemia group F protein
KEGG ortholog K10893
Symbol: FANCF

[Pathways]
* Fanconi anemia pathway (map03460)

[Diseases]
* Fanconi anemia (H00238)

[Functional classification]
* KEGG Orthology (KO) > Brite Hierarchies > Protein families: genetic information processing > DNA repair and recombination proteins
* DNA repair and recombination proteins > Eukaryotic type > DSBR (double strand breaks repair) > FA (Fanconi anemia) pathway > FA core complex

[Genes in model organisms]
* Homo sapiens (human): FANCF
* Mus musculus (house mouse): Fancf
* Rattus norvegicus (rat): Fancf
* Danio rerio (zebrafish): fancf

[References]
* Leveille F et al. The Fanconi anemia gene product FANCF is a flexible adaptor protein. J Biol Chem 279:39421-30 (2004) doi:10.1074/jbc.M407034200
